15-hydroxypentadecanoyl-CoA + 3 malonyl-CoA + 3 H(+) = 4-hydroxy-6-(16-hydroxy-2-oxohexadecyl)pyran-2-one + 3 CO2 + 4 CoA
Rhea reaction RHEA:45928

Left side:
- 15-hydroxypentadecanoyl-CoA [15-hydroxypentadecanoyl-CoA(4−)]: CHEBI:84205; formula C36H60N7O18P3S, charge -4; SMILES CC(C)(COP(=O)([O-])OP(=O)([O-])OC[C@H]1O[C@@H](n2cnc3c(N)ncnc32)[C@H](O)[C@@H]1OP(=O)([O-])[O-])[C@@H](O)C(=O)NCCC(=O)NCCSC(=O)CCCCCCCCCCCCCCO
- 3 x malonyl-CoA [malonyl-CoA(5−)]: CHEBI:57384; formula C24H33N7O19P3S, charge -5; SMILES CC(C)(COP(=O)([O-])OP(=O)([O-])OC[C@H]1O[C@@H](n2cnc3c(N)ncnc32)[C@H](O)[C@@H]1OP(=O)([O-])[O-])[C@@H](O)C(=O)NCCC(=O)NCCSC(=O)CC(=O)[O-]
- 3 x H(+) [hydron]: CHEBI:15378; formula H, charge 1; SMILES [H+]
Right side:
- 4-hydroxy-6-(16-hydroxy-2-oxohexadecyl)pyran-2-one: CHEBI:85495; formula C21H34O5, charge 0; SMILES O=C(CCCCCCCCCCCCCCO)Cc1cc(O)cc(=O)o1
- 3 x CO2 [carbon dioxide]: CHEBI:16526; formula CO2, charge 0; SMILES O=C=O
- 4 x CoA [coenzyme A(4−)]: CHEBI:57287; formula C21H32N7O16P3S, charge -4; SMILES CC(C)(COP(=O)([O-])OP(=O)([O-])OC[C@H]1O[C@@H](n2cnc3c(N)ncnc32)[C@H](O)[C@@H]1OP(=O)([O-])[O-])[C@@H](O)C(=O)NCCC(=O)NCCS
Reaction SMILES (left to right): CC(C)(COP(=O)([O-])OP(=O)([O-])OC[C@H]1O[C@@H](N2C=NC3=C2N=CN=C3N)[C@H](O)[C@@H]1OP(=O)([O-])[O-])[C@@H](O)C(=O)NCCC(=O)NCCSC(=O)CCCCCCCCCCCCCCO.CC(C)(COP(=O)([O-])OP(=O)([O-])OC[C@H]1O[C@@H](N2C=NC3=C2N=CN=C3N)[C@H](O)[C@@H]1OP(=O)([O-])[O-])[C@@H](O)C(=O)NCCC(=O)NCCSC(=O)CC(=O)[O-].CC(C)(COP(=O)([O-])OP(=O)([O-])OC[C@H]1O[C@@H](N2C=NC3=C2N=CN=C3N)[C@H](O)[C@@H]1OP(=O)([O-])[O-])[C@@H](O)C(=O)NCCC(=O)NCCSC(=O)CC(=O)[O-].CC(C)(COP(=O)([O-])OP(=O)([O-])OC[C@H]1O[C@@H](N2C=NC3=C2N=CN=C3N)[C@H](O)[C@@H]1OP(=O)([O-])[O-])[C@@H](O)C(=O)NCCC(=O)NCCSC(=O)CC(=O)[O-].[H+].[H+].[H+]>>O=C(CCCCCCCCCCCCCCO)CC1=CC(O)=CC(=O)O1.O=C=O.O=C=O.O=C=O.CC(C)(COP(=O)([O-])OP(=O)([O-])OC[C@H]1O[C@@H](N2C=NC3=C2N=CN=C3N)[C@H](O)[C@@H]1OP(=O)([O-])[O-])[C@@H](O)C(=O)NCCC(=O)NCCS.CC(C)(COP(=O)([O-])OP(=O)([O-])OC[C@H]1O[C@@H](N2C=NC3=C2N=CN=C3N)[C@H](O)[C@@H]1OP(=O)([O-])[O-])[C@@H](O)C(=O)NCCC(=O)NCCS.CC(C)(COP(=O)([O-])OP(=O)([O-])OC[C@H]1O[C@@H](N2C=NC3=C2N=CN=C3N)[C@H](O)[C@@H]1OP(=O)([O-])[O-])[C@@H](O)C(=O)NCCC(=O)NCCS.CC(C)(COP(=O)([O-])OP(=O)([O-])OC[C@H]1O[C@@H](N2C=NC3=C2N=CN=C3N)[C@H](O)[C@@H]1OP(=O)([O-])[O-])[C@@H](O)C(=O)NCCC(=O)NCCS
Status: approved, chemically balanced.

Enzymes curated in Swiss-Prot (1 proteins, 1 organisms):
- Mycobacterium tuberculosis (strain ATCC 25618 / H37Rv): pks18, Alpha-pyrone synthesis polyketide synthase-like Pks18 (P9WPF1; physiological direction left-to-right; experimental; PMID:15984864)

Literature: PMID:15984864
